Curated chemical-gene interactions, Comparative Toxicogenomics Database
Organism: Homo sapiens

Interactions in context:
- ERBB2 protein affects the susceptibility to the compound (PMID 16707747)
- TOP2A gene mutant form results in increased susceptibility to the compound (PMID 16234514)

Compound: CEF regimen (MeSH C083924)
